JAK/STAT signaling pathway regulated autophagy and EMT
Crosstalk between autophagy and epithelial-mesenchymal transition and its application in cancer therapy. Hong-Tao Chen, et al. Mol Cancer. 2019;18:101. PMC6533683, F4

JAK/STAT signaling pathway regulated autophagy and EMT. Activation of JAK/STAT protein is stimulated by IL-6, leading to the up-regulation of the expression of MMP-2 and SNAIL and activation of EMT. On the other hand, the extracellular IL-6–mediated JAK/STAT signaling pathway accelerates the cancer process by prohibiting autophagy. Furthermore, autophagy induction hinders EMT through suppressing JAK/STAT signaling

Candidate Homo sapiens genes, from OCR of the figure and alias matching: SNAI1, MMP2, IL6
